Kinase: NEK9 (NIMA related kinase 9)
Species: Bos taurus
Database: PhosphoSitePlus kinase-substrate dataset
Notation: residue and position, then seven residues on each side, with modifiable residues in lower case

Substrates (1):
- CSN2 (casein beta): S157 LPLPLLQsWMHQPHQ in Casein (in vitro, human kinase); S72 HPFAQTQsLVYPFPG (in vitro, human kinase); S139 EPFTESQsLTLTDVE in Casein (in vitro, human kinase)
